A lipid-related gene of Arabidopsis thaliana (LIPID MAPS Proteome Database).

Function: Atypical bHLH transcription factor probably unable to bind DNA. Negatively regulates brassinosteroid signaling. {ECO:0000269 PubMed:20023194}.
Similarity: Contains 1 bHLH (basic helix-loop-helix) domain. {ECO:0000255 PROSITE-ProRule:PRU00981}.
Subcellular Location: Nucleus {ECO:0000255 PROSITE- ProRule:PRU00981}.
Subunit: Homodimer (Probable). Interacts with PRE3. {ECO:0000269 PubMed:20023194, ECO:0000305}.
GO function: DNA binding (IEA); sequence-specific DNA binding transcription factor activity (ISS)
GO process: transcription, DNA-templated (IEA)
GO component: nucleus (IEA)
Domains: Myc-type, basic helix-loop-helix (bHLH) domain

Name of this entry: AT3G06590, transcription factor bHLH148 (Arabidopsis thaliana).